MIBiG BGC0000762: exopolysaccharide

Organism: Rhizobium leguminosarum bv. viciae (NCBI taxon 387)
Biosynthetic class: saccharide
Locus: AF028810.2
Annotation: completeness unknown, quality questionable.

Compounds
exopolysaccharide

Genes, in cluster order
AAK77321.1 (615 aa, - strand): unknown
AAK77322.1 (141 aa, - strand): putative transcriptional regulator
pssV (AAK77323.1; 396 aa, + strand): PssV
pssU (AAK77324.1; 152 aa, + strand): PssU
pssT (AAK77325.1; 379 aa, + strand): putative glycosyl hydrolase PssT
pssS (AAK77313.1; 383 aa, + strand): putative glycosyl transferase PssS. predicted role: biosynthetic, additional; domains Glycos_transf_1
pssR (AAK77314.1; 168 aa, + strand): putative acetyltransferase PssR
pssM (AAK77315.1; 300 aa, + strand): putative ketal pyruvate transferase PssM
pssL (AAK77316.1; 519 aa, + strand): PssL. predicted role: biosynthetic, additional; domains Polysacc_synt
pssK (AAK77317.1; 334 aa, + strand): putative exopolysaccharide polymerization protein PssK
pssJ (AAB88891.1; 273 aa, + strand): putative galactosyl transferase PssJ
pssI (AAB88892.1; 314 aa, + strand): putative glycosyl transferase PssI. predicted role: biosynthetic, additional; domains Glycos_transf_2
pssH (AAB88893.1; 322 aa, + strand): putative glycosyl transferase PssH. predicted role: biosynthetic, additional; domains Glycos_transf_2
pssG (AAB88894.1; 327 aa, + strand): putative glycosyl transferase PssG. predicted role: biosynthetic, additional; domains Glycos_transf_2
pssF (AAB88895.1; 294 aa, + strand): putative glycosyl transferase PssF. predicted role: biosynthetic, additional; domains Glycos_transf_2
pssC (AAB88896.1; 326 aa, + strand): putative glycosyl transferase PssC. predicted role: biosynthetic, additional; domains Glycos_transf_2
pssD (AAB88897.1; 152 aa, + strand): putative glucuronosyl transferase PssD
pssE (AAB88898.1; 158 aa, + strand): putative glucuronosyl transferase PssE. predicted role: biosynthetic, additional; domains Glyco_tran_28_C
AAK77318.1 (256 aa, - strand): putative acyl-CoA-thioesterase
prsE (AAK77319.1; 435 aa, - strand): putative protein transporter PrsE. predicted role: transport
prsD (AAK77320.1; 200 aa, - strand): putative ABC transporter PrsD

References: PMID 9914965